Transport systems of one family in the Transporter Classification Database (Putative transport proteins).

Uncharacterized protein of 232 aas and 6 TMSs.
Example: UP of Candidatus Beckwithbacteria bacterium
Protein: AKM79849 - AKM79849.1 hypothetical protein UY43_C0001G1136 - Candidatus Beckwithbacteria bacterium GW2011_GWC1_49_16 - 6 TMS

Uncharacterized protein of 264 aas and 6 TMSs.
Example: UP of Lactobacillus crispatus
Protein: WP_089150175.1 - hypothetical protein - Lactobacillus crispatus - 6 TMS

Uncharacterized protein of 256 aas and 6 TMSs.
Example: UP of Ornatilinea apprima
Protein: WP_075061814.1 - hypothetical protein - Ornatilinea apprima - 6 TMS

Uncharacterized protein of 268 aas and 6 TMSs.
Example: UP of Thermogemmatispora carboxidivorans
Protein: WP_052887989.1 - hypothetical protein - Thermogemmatispora carboxidivorans - 6 TMS

Uncharacterized protein of 273 aas and 6 TMSs.
Example: UP of Clostridium neonatale
Protein: WP_058294542.1 - hypothetical protein - Clostridium neonatale - 7 TMS

Uncharacterized protein of 215 aas and 5 or 6 TMSs.
Example: UP of Pseudoramibacter alactolyticus
Protein: WP_006598620.1 - hypothetical protein - Pseudoramibacter alactolyticus - 5 TMS

Uncharacterized protein of 260 aas and 6 TMSs.
Example: UP of Gemmatimonadetes bacterium
Protein: PHX65583.1 - hypothetical protein CK550_04200 - Gemmatimonadetes bacterium - 6 TMS

Uncharacterized protein of 181 aas and 5 TMSs in a 1 + 2 + 2 arrangement.
Example: UP of Flexibacter sp. ATCC35208
Protein: OMP79878 - OMP79878.1 hypothetical protein BW716_08055 [[Flexibacter] sp. ATCC 35208] - [Flexibacter] sp. ATCC 35208 - 5 TMS

The entry described above is The Uncharacterized Bacterial Protein-3 (UBP3) Family (TC 9.B.244).